Hoxa4 (MGI:MGI:96176)
GO-CAM causal activity model. Organism: Mus musculus.

Annotated activities:
- Hoxa4 has DNA binding [author statement supported by traceable reference: PMID 11900456]
- Hoxa4 acts causally upstream of or within anterior/posterior pattern specification (occurs in cervical vertebra) [genetic interaction: PMID 7628700]
- Hoxa4 acts causally upstream of or within embryonic skeletal system morphogenesis [genetic interaction: PMID 7628700]
- Hoxa4 acts causally upstream of or within multicellular organism development [direct assay: PMID 11900456]